Pathway figure: CD39 in COVID-19 Severity: Dysregulation of Purinergic Signaling and Thromboinflammation
Paper: Role of CD39 in COVID-19 Severity: Dysregulation of Purinergic Signaling and Thromboinflammation. Elena Díaz-García, et al. Front Immunol. 2022;13:847894. PMC8841513, F5
Text mining of the figure suggests these Homo sapiens genes: HIF1A, MAVS, IRF3, TF, NLRP3
Text mining of the figure suggests these Mus musculus genes: Hif1a, Mavs, Irf3, Nlrp3

Caption: CD39 in COVID‐19 severity: schematic representation of pro-thrombotic and proinflammatory pathways related with purinergic signaling. sCD39 is upregulated along COVID-19 severity. Hypoxia and antiviral immune response through RIG-I pathway might be involved in CD39 upregulation. Moreover, this study reports impaired purinergic signaling in COVID-19, characterized by high levels of eATP and eADP in combination with low levels of anti-inflammatory ADO, maybe due to CD73 reduced expression. eATP contribute to hyperinflammation and TF release secondary to NLRP3 activation. eADP overproduction is linked to platelet activation through P2Y12R. Blockade of P2Y12R through drugs as ticagrelor is suggesting as a promising therapy for severe COVID‐19 patients.
